MNXR145727: N-methyltryptophan oxidase

Reaction: formaldehyde + H2O2 + L-tryptophan = 3-(1H-indol-3-yl)-2-(methylamino)propanoic acid + O2 + H2O
Mass and charge balanced.
Compounds:
- formaldehyde (MNXM1364673; chebi:16842), CH2O, charge 0, SMILES [H]C([H])=O
- H2O2 (MNXM732620; chebi:16240), H2O2, charge 0, SMILES [H]OO[H]
- L-tryptophan (MNXM741553; chebi:57912), C11H12N2O2, charge 0, SMILES [NH3+][C@@H](CC1=CNC2=C1C=CC=C2)C(=O)[O-]
- 3-(1H-indol-3-yl)-2-(methylamino)propanoic acid (MNXM733784; chebi:93824), C12H14N2O2, charge 0, SMILES CNC(CC1=CNC2=CC=CC=C12)C(=O)O
- O2 (MNXM735438; chebi:15379), O2, charge 0, SMILES O=O
- H2O (WATER; mnx:WATER), H2O, charge 0, SMILES [H]O[H]
EC numbers: 1.5.3.2 (N-methyl-L-amino-acid oxidase)

The same reaction in each source database:
- BiGG MTRPOX (N-methyltryptophan oxidase): Formaldehyde + Hydrogen peroxide + L-Tryptophan = N-Methyltryptophan + H2O H2O + O2 O2
